Pathway: selenocysteinyl-tRNA(Sec) biosynthesis
Organism: Clostridium botulinum (strain 657 / Type Ba4)

Class: Aminoacyl-tRNA biosynthesis

Sub-pathway: L-seryl-tRNA(Sec) from L-serine and tRNA(Sec)
Step 1 of 1: Serine--tRNA ligase, gene serS (CLJ_B0021), UniProt C3KXS1, EC 6.1.1.11
  tRNA(Ser) + L-serine + ATP = L-seryl-tRNA(Ser) + AMP + diphosphate + H(+) [RHEA:12292]
  tRNA(Sec) + L-serine + ATP = L-seryl-tRNA(Sec) + AMP + diphosphate + H(+) [RHEA:42580]
  Location: Cytoplasm
  Function: Catalyzes the attachment of serine to tRNA(Ser). Is also able to aminoacylate tRNA(Sec) with serine, to form the misacylated tRNA L-seryl-tRNA(Sec), which will be further converted into selenocysteinyl-tRNA(Sec).
  Evidence for the pathway: by sequence model

Sub-pathway: selenocysteinyl-tRNA(Sec) from L-seryl-tRNA(Sec) (bacterial route)
Step 1 of 1: L-seryl-tRNA(Sec) selenium transferase, gene selA (CLJ_B3233), UniProt C3L3I3, EC 2.9.1.1
  L-seryl-tRNA(Sec) + selenophosphate + H(+) = L-selenocysteinyl-tRNA(Sec) + phosphate [RHEA:22728]
  Cofactors: pyridoxal 5'-phosphate
  Location: Cytoplasm
  Function: Converts seryl-tRNA(Sec) to selenocysteinyl-tRNA(Sec) required for selenoprotein biosynthesis.
  Evidence for the pathway: by sequence model
